Reaction: DDT (CHEBI:16130) => DDE (CHEBI:16598) + chloride (CHEBI:17996) + hydron (CHEBI:15378)

Mechanism proposal 1 (rating 3 of 3): The thiolate group of activated ionic GSH abstracts the DDT beta-hydrogen, which eliminates a chloride ion from DDT to yield the final product DDE. The chloride anion then abstracts the proton from GSH to regenerate the enzyme active site.
Step 1. Activated glutathione abstracts the beta proton from the DDT substrate.
Step 2. In an inferred return step the activated glutathione species is regenerated. The species responsible for the final proton abstraction is not known, shown here as the product chloride anion.
Chemical components: native state of cofactor regenerated, overall reactant used, overall product formed, native state of enzyme regenerated, bimolecular elimination, proton transfer
References: (PMID:20417639); (PMID:22082028); (PMID:22475449); (PMID:18778777); (PMID:22206003); (PMID:14646079)

Catalytic residues:
- Ser10 (Ser10 in PDB 3mak chain A, CATH 3.40.30.10): electrostatic stabiliser

The enzyme is DDT-dehydrochlorinase (EC 4.5.1.1), M-CSA entry 950. Reference protein: GstD1 (P20432) of Drosophila melanogaster (Fruit fly).
This glutathione reductase is known to perform the conjugation of reduced glutathione to a wide number of exogenous and endogenous hydrophobic electrophiles [PMID:22082028, PMID:20417639]. Has DDT dehydrochlorinase activity [PMID:20417639] and may also be involved in detoxification [PMID:22082028]. Docking and NMR studies have shown that the DDT molecule binds in the H-site.
